MNXR95658: Dicarboxylate/tricarboxylate carrier (akg:icit), mitochondrial

Reaction: 2-oxoglutarate [side 1] + isocitrate(3-) [side 2] = 2-oxoglutarate [side 2] + isocitrate(3-) [side 1]
Mass and charge balanced. Transport between compartments.
Compounds:
- 2-oxoglutarate (MNXM1368744; chebi:16810), C5H4O5, charge -2, SMILES O=C([O-])CCC(=O)C(=O)[O-]
- isocitrate(3-) (MNXM89661; chebi:16087), C6H5O7, charge -3, SMILES O=C([O-])CC(C(=O)[O-])C(O)C(=O)[O-]

The same reaction in each source database:
- BiGG AKGICITtm (Dicarboxylate/tricarboxylate carrier (akg:icit), mitochondrial): Isocitrate [cytosol] + 2-Oxoglutarate [mitochondrion] = 2-Oxoglutarate [cytosol] + Isocitrate [mitochondrion]
- BiGG r1148 (Active transport): Isocitrate [cytosol] + 2-Oxoglutarate [peroxisome] = 2-Oxoglutarate [cytosol] + Isocitrate [peroxisome]
- ModelSEED rxn34483 (Dicarboxylate/tricarboxylate carrier (akg:icit), mitochondrial; Dicarboxylate/tricarboxylate carrier (akg:icit); R_AKGICITtm): 2-Oxoglutarate [inside] + Isocitrate [outside] = 2-Oxoglutarate [outside] + Isocitrate [inside]
- VMH r1147: 2-Oxoglutarate [cytosol] + Isocitrate [mitochondrion] => 2-Oxoglutarate [mitochondrion] + Isocitrate [cytosol]
- VMH r1148: 2-Oxoglutarate [cytosol] + Isocitrate [peroxisome] => 2-Oxoglutarate [peroxisome] + Isocitrate [cytosol]
